Relations of Homo sapiens cyanate in Recon X, through Pathway Commons
The pairs below are inferred automatically from reactions and complexes. Any citations are for those, not for the pair itself.

cyanate is produced from hydrogen peroxide [PMID 11013238].
cyanate is used to produce hydrogen peroxide [PMID 11013238].
cyanate reacts with hydrogensulfite [PMID 11013238].